Automatic matches of the figure's words to Homo sapiens gene names (unchecked): LRP6, LRP5, GSK3B, CTNNB1, CCND1, STAT3, FYN, CDH1
Automatic matches of the figure's words to Mus musculus gene names (unchecked): Lrp6, Lrp5, Ctnnb1, Wnt5a, Ccnd1, Myc, Stat3, Fyn, Fzd2, Cdh1

Caption: Regulation of EMT via canonical or noncanonical Wnt pathway. In canonical Wnt pathway, nuclear β‐catenin/LEF/TCF transcriptional complex activates the transcription of EMT‐TFs, thus regulating EMT. In turn, EMT‐TFs affect Wnt signaling to form feedback loops. For example, Snail/β‐catenin complex activates transcription of TCF1, which is the key transcription factor of Wnt signaling. ZEB represses the transcription of miR‐200a, leading to the reactivation of β‐catenin. Twist can transcribe Wnt5a, which activates Wnt receptor Frizzled. In noncanonical Wnt pathway, activation of Frizzled2 leads to the phosphorylation and consequent nuclear translocation of STAT3, which upregulates mesenchymal marks and represses epithelial marks independent of β‐catenin
Paper: Epithelial–mesenchymal transition: The history, regulatory mechanism, and cancer therapeutic opportunities. Zhao Huang, et al. MedComm (2020). 2022 Jun;3(2):e144. PMC9115588, F5
Pathway figure: Epithelial–mesenchymal transition: The history, regulatory mechanism, and cancer therapeutic opportunities
